Relations of Homo sapiens LINC01547 in Comparative Toxicogenomics Database, through Pathway Commons

LINC01547 is affected by all-trans-retinoic acid [PMID 23724009]; amiodarone [PMID 19774075]; diazinon [PMID 22964155]; gold molecular entity [PMID 34973136]; sunitinib [PMID 31533062]; valproic acid [PMID 29154799].